L-arginine biosynthesis in Gillisella ampelina (strain ATCC BAA-846 / DSM 112012 / S4) (Agrobacterium vitis)

Class: Amino-acid biosynthesis

Sub-pathway: L-arginine from L-ornithine and carbamoyl phosphate
Step 3 of 3: Argininosuccinate lyase, gene argH (Avi_4017), UniProt B9JTJ2, EC 4.3.2.1
  2-(N(omega)-L-arginino)succinate = fumarate + L-arginine [RHEA:24020]
  Location: Cytoplasm
  Evidence for the pathway: by sequence model

Sub-pathway: N(2)-acetyl-L-ornithine from L-glutamate
Step 2 of 4: Acetylglutamate kinase, gene argB (Avi_0464), UniProt B9JZL3, EC 2.7.2.8
  N-acetyl-L-glutamate + ATP = N-acetyl-L-glutamyl 5-phosphate + ADP [RHEA:14629]
  Location: Cytoplasm
  Evidence for the pathway: by sequence model
Step 3 of 4: N-acetyl-gamma-glutamyl-phosphate reductase, gene argC (Avi_1674), UniProt B9JVB9, EC 1.2.1.38
  N-acetyl-L-glutamate 5-semialdehyde + phosphate + NADP(+) = N-acetyl-L-glutamyl 5-phosphate + NADPH + H(+) [RHEA:21588]
  Location: Cytoplasm
  Function: Catalyzes the NADPH-dependent reduction of N-acetyl-5-glutamyl phosphate to yield N-acetyl-L-glutamate 5-semialdehyde.
  Evidence for the pathway: by sequence model
